Methylnitrosourea
Kryptolebias marmoratus, Comparative Toxicogenomics Database, MeSH D008770

Methylnitrosourea results in increased expression of mRNA:
- FOS, MGMT, MRAS, NRAS, TP53 (PMID 20965277)
